3-deoxy-D-manno-octulosonate biosynthesis in Glaesserella parasuis serovar 5 (strain SH0165) (Haemophilus parasuis)

Class: Carbohydrate biosynthesis

Sub-pathway: 3-deoxy-D-manno-octulosonate from D-ribulose 5-phosphate
Step 2 of 3: 2-dehydro-3-deoxyphosphooctonate aldolase, gene kdsA (HAPS_0787), UniProt B8F521, EC 2.5.1.55
  D-arabinose 5-phosphate + phosphoenolpyruvate + H2O = 3-deoxy-alpha-D-manno-2-octulosonate-8-phosphate + phosphate [RHEA:14053]
  Location: Cytoplasm
  Evidence for the pathway: by sequence model
